SynGO synapse annotation of Mdga2
Organism: Mus musculus
Type: Gene Ontology causal activity model
Rationale: Fig.1: "MDGA2 Inhibits the Synaptogenic Activity of NL1 and NL2 by Blocking Their Interaction with Nrx" - "In comparison with an unrelated negative control membrane protein HA-CD4, co-expression of HA-MDGA2 along with CFP-NL1 or CFP-NL2 significantly suppressed presynaptic induction by either NL1 or NL2 (Figures 1B-1E). In the same assay, HA-MDGA1 suppressed presynaptic induction by NL2, but not NL1, as expected (Pettem et al., 2013b)." - "Alternatively, MDGA2 might suppress synaptogenesis by inhibiting trans-synaptic interaction between NLs and presynaptic Nrxs. To test this idea, we performed a cell-based binding assay with a Myc-tagged soluble ectodomain of Nrx-1β fused to alkaline phosphatase (Myc-Nrx-AP). In comparison with HA-CD4 control, cells co-expressing HA-MDGA2 together with CFP-NL1 or CFP-NL2 showed significantly reduced binding of Myc-Nrx-AP (Figures 1F-1I). These data indicate that, similar to MDGA1, MDGA2 restricts presynaptic induction through postsynaptic interaction with NL and inhibition of NL interaction with Nrxs." Fig.2: "Overexpression of MDGA2 Suppresses Both Inhibitory and Excitatory Synapse Development" - "o assay this, we compared synapse density in cultured neurons transfected with either HA-MDGA2 or control V5-CD4 (Figures 2A-2D). Quantification of clusters of presynaptic vesicular GABA transporter (VGAT) apposed to gephyrin postsynaptic scaffolds revealed reduced density of inhibitory synapses. Excitatory synapse density was similarly suppressed as shown by reduced vesicular glutamate transporter (VGluT1)-positive PSD-95 clusters in neurons overexpressing HA-MDGA2. To determine if MDGA2 overexpression resulted in reduction of functional indicators of synapse density, we quantified miniature inhibitory and excitatory postsynaptic currents (mIPSCs and mEPSCs). Both mIPSC and mEPSC frequencies were significantly reduced in neurons overexpressing MDGA2 relative to control CD4, with no change in respective amplitudes (Figures 2E-2J). These data indicate that excess MDGA2 limits excitatory and inhibitory synapse development in cultured neurons." Fig.3: "Mdga2 Knockout Is Lethal and Haploinsufficiency Increases Excitatory Synapse Density". Experimental description: - Species of the overexpressed MDGA2 is not stated in the paper. Authors were contacted (dd 9/3/2018 Ann Marie Craig [[e-mail address]]). Answer: "Dear Pim; The overexpression involved rat neuron cultures and cDNA for mouse MDGA2. All the best, Ann Marie"
Gene products: Mdga2

Annotated activities:
1. activity of Mdga2 [cell-based assay, confocal microscopy, knockout, over expression analysis, patch-clamp recording: PMID 27608760]
   part of: regulation of presynapse assembly (occurs in glutamatergic synapse (part of hippocampal formation)) [PMID 27608760]
2. activity of Mdga2 [cell-based assay, confocal microscopy, knockout, over expression analysis, patch-clamp recording: PMID 27608760]
   part of: regulation of presynapse assembly (occurs in GABA-ergic synapse (part of hippocampal formation)) [PMID 27608760]